Pathway figure: Critical illness and bone metabolism: where are we now and what is next?
Paper: Critical illness and bone metabolism: where are we now and what is next?. Yun Cai, et al. Eur J Med Res. 2022;27:177. PMC9472372, F3
Automatic matches of the figure's words to Homo sapiens gene names (unchecked): FOS, NFATC1, NFKB1, TRAF6, TNF, IL11, TNFSF11, TNFRSF11A, BTF3P11, TNFRSF11B

Caption: Interaction between the OPG/RANK/RANKL pathway, inflammation and immune response
